Kinetic measurements of one enzymatic reaction
Aspergillus niger: benzoate 4-monooxygenase (EC 1.14.14.92), bphA (A2QTW5). Source: Purification and characterization of benzoate-para-hydroxylase, a cytochrome P450 (CYP53A1), from Aspergillus niger (PMID 11594739).
  forward direction

Reaction: H+ + NADPH + O2 + o-Toluate <-> H2O + NADP+ + 4-Hydroxy-2-methylbenzoic acid (SABIO-RK)